Relations of Homo sapiens CSAD in Comparative Toxicogenomics Database, through Pathway Commons
Gene-to-gene relations here were derived automatically, often by joining two papers through a shared chemical. They need not mean that one gene acts on the other.

CSAD has its expression controlled by INS [PMID 28628672].
CSAD is affected by 3-isobutyl-1-methyl-7H-xanthine [PMID 28628672]; 4,4'-sulfonyldiphenol [PMID 28628672]; Arsenic [PMID 25304211]; BKM120 [PMID 36139627]; Bisphenol B [PMID 34186270]; Lactic Acid [PMID 30851411]; Vincristine [PMID 23649840]; aflatoxin B1 [PMID 19770486, 27153756, 30157460]; aristolochic acid A [PMID 31009690, 33212167]; bisphenol A [PMID 28628672, 34186270]; bisphenol F [PMID 31601247, 34186270]; cadmium atom [PMID 35301059]; cadmium dichloride [PMID 26472689]; cannabidiol [PMID 27918106]; cyclosporin A [PMID 19770486, 20106945, 25562108]; dexamethasone [PMID 25047013, 28628672]; entinostat [PMID 27188386]; fulvestrant [PMID 31601247]; indometacin [PMID 28628672]; lead(0) [PMID 19921347]; methyl methanesulfonate [PMID 23649840]; nickel atom [PMID 25583101]; ozone [PMID 35430440]; perfluorooctanoic acid [PMID 25868421]; quinolin-8-ol [PMID 21632981].
CSAD is affected by sotorasib [PMID 36139627]; trametinib [PMID 36139627].